Dystonia, Diurnal
Organism: Homo sapiens
Source: DisGeNet, disease

Members (18):
1. ACTB, ANO3, ATP1A3, CACNA1B, CHRNA4, CIZ1, COL6A3, CYP2D6, GCH1, GNAL, KMT2B, PRKRA, SCP2, SERAC1, SLC30A10, TH, THAP1, TOR1A